A KEGG ortholog group

[Functional classification]
KEGG Orthology (KO) > Brite Hierarchies > Protein families: genetic information processing > Chromosome and associated proteins
Chromosome and associated proteins > Prokaryotic type > Chromosome partitioning proteins > Divisome proteins

Name of this ortholog: cell division protein ZapC
KEGG ortholog K18657
Symbol: zapC

[Genes in model organisms]
Escherichia coli K-12 MG1655: zapC

[References]
Hale CA et al. Identification of Escherichia coli ZapC (YcbW) as a component of the division apparatus that binds and bundles FtsZ polymers. J Bacteriol 193:1393-404 (2011) doi:10.1128/JB.01245-10
